Kinetic measurements of one enzymatic reaction
Amycolatopsis methanolica: diphosphate---fructose-6-phosphate 1-phosphotransferase (EC 2.7.1.90), pfp (Q59126). Source: Enzymes of glucose and methanol metabolism in the actinomycete Amycolatopsis methanolica (PMID 7961441).
  forward direction; cofactor Mg2+; rate law Michaelis-Menten; pH 7.5, 37 °C; concentration(Mg2+) 0.005 M, concentration(Diphosphate) 0.0002 to 0.001 M, Km(Fructose 6-phosphate) 0.0004 ± 3.7e-05 M, concentration(Fructose 6-phosphate) 0 to 0.0014 M
  forward direction; cofactor Mg2+; rate law Michaelis-Menten; pH 7.5, 37 °C; concentration(Mg2+) 0.005 M, concentration(Fructose 6-phosphate) 0.0002 to 0.001 M, Km(Diphosphate) 0.0002 ± 1e-05 M, concentration(Diphosphate) 0 to 0.0014 M
  reverse direction; cofactor Mg2+; rate law Michaelis-Menten; pH 7.5, 37 °C; concentration(Mg2+) 0.005 M, Km(Fructose 1,6-bisphosphate) 2.5e-05 ± 2e-06 M, concentration(Phosphate) 0.005 M, concentration(Fructose 1,6-bisphosphate) 0 to 0.0025 M
  reverse direction; cofactor Mg2+; rate law Michaelis-Menten; pH 7.5, 37 °C; concentration(Fructose 1,6-bisphosphate) 0.0025 M, Km(Phosphate) 0.00084 ± 6.8e-05 M, concentration(Mg2+) 0.005 M, concentration(Phosphate) 0 to 0.005 M
  reverse direction; cofactor Mg2+; rate law Michaelis-Menten; pH 7.5, 37 °C; Km(Mg2+) 0.00077 ± 8.9e-05 M, concentration(Fructose 1,6-bisphosphate) 0.0025 M, concentration(Phosphate) 0.005 M
  forward direction; cofactor Mg2+; rate law Michaelis-Menten; pH 7.5, 37 °C; Km(Mg2+) 4e-05 ± 4e-06 M, concentration(Diphosphate) 0.005 M, concentration(Fructose 6-phosphate) 0.01 M
Borrelia burgdorferi: diphosphate---fructose-6-phosphate 1-phosphotransferase (EC 2.7.1.90).
  forward direction; recombinant; pH 7.2, 30 °C; concentration(Diphosphate) 0.001 M, kcat/Km(Diphosphate) 5.33e+06 M^-1 s^-1, kcat 80 s^-1, Km(Diphosphate) 1.5e-05 M, concentration(Fructose 6-phosphate) 0.001 M, Km(Fructose 6-phosphate) 0.000109 M
Entamoeba histolytica: diphosphate---fructose-6-phosphate 1-phosphotransferase (EC 2.7.1.90).
  forward direction; rate law Michaelis-Menten; pH 7, 30 °C; Km(Diphosphate) 6e-06 M, concentration(Fructose 6-phosphate) 5e-05 M
  forward direction; rate law Michaelis-Menten; pH 7, 30 °C; Km(Mg2+) 8e-06 M, concentration(Fructose 6-phosphate) 5e-05 M, concentration(Mg2+) 0 to 0.001 M
  reverse direction; rate law Michaelis-Menten; pH 7, 30 °C; concentration(Mg2+) 0.0002 to 0.002 M, Km(Fructose 1,6-bisphosphate) 9e-06 M, concentration(Phosphate) 0.0012 M
  reverse direction; rate law Michaelis-Menten; pH 7, 30 °C; concentration(Mg2+) 0.0002 to 0.002 M, Km(Phosphate) 0.0008 M, concentration(Fructose 1,6-bisphosphate) 2.6e-05 M
  reverse direction; rate law Michaelis-Menten; pH 7, 30 °C; concentration(Phosphate) 0.0012 M, concentration(Fructose 1,6-bisphosphate) 2.6e-05 M, Km(Mg2+) 0.0005 M, concentration(Mg2+) 0.0002 to 0.002 M
  forward direction; rate law Competitive product inhibition; pH 7, 30 °C; Ki(Phosphate) 0.00085 M, concentration(Phosphate) 0 to 0.004 M, concentration(Fructose 6-phosphate) 0.0027 M, concentration(Diphosphate) 0 to 2.5e-05 M, concentration(Mg2+) 5e-05 M
  forward direction; rate law Competitive product inhibition; pH 7, 30 °C; concentration(Fructose 1,6-bisphosphate) 0 to 0.00068 M, concentration(Fructose 6-phosphate) 0 to 0.0001 M, concentration(Mg2+) 0.0003 M, Ki(Fructose 1,6-bisphosphate) 0.00016 M, concentration(Diphosphate) 0.002 M
  forward direction; rate law Noncompetitive product inhibition; pH 7, 30 °C; concentration(Phosphate) 0 to 0.005 M, concentration(Diphosphate) 0.0001 M, concentration(Mg2+) 0.0025 M, concentration(Fructose 6-phosphate) 0 to 5e-05 M, Ki(Phosphate) 0.003 M
  forward direction; recombinant; pH 7.2, 30 °C; Km(Fructose 6-phosphate) 8.5e-05 M, Km(Diphosphate) 4e-05 M, concentration(Diphosphate) 0.001 M, concentration(Fructose 6-phosphate) 0.001 M, kcat 325 s^-1, kcat/Km(Diphosphate) 8.13e+06 M^-1 s^-1
Entamoeba histolytica: diphosphate---fructose-6-phosphate 1-phosphotransferase (EC 2.7.1.90), EHI_000730 (C4LZC2). Source: 6-phosphofructokinase (pyrophosphate). Properties of the enzyme from Entamoeba histolytica and its reaction mechanism (PMID 178659).
  reverse direction; activated by Mg2+; rate law Competitive product inhibition; pH 7, 30 °C; concentration(Phosphate) 0.005 M, Ki(Diphosphate) 0.000115 M, concentration(Diphosphate) 0 to 0.0005 M, concentration(Fructose 1,6-bisphosphate) 0 to 1.25e-05 M, concentration(Mg2+) 0.0025 M

Reaction: Diphosphate + Fructose 6-phosphate <-> Phosphate + Fructose 1,6-bisphosphate (SABIO-RK)